Organism: Homo sapiens

Regulation collected from pathway and interaction resources:
1. AR (Androgen receptor) regulates transcription of [this gene product] [HTRIdb; PMID 20610535]
2. Binding partners, no direction known: EDA [HuRI, IntAct; PMID 25416956, 31515488, 32296183]

Intercellular roles and location: cell surface, intracellular, receptor, transmembrane, transporter

Target: NIPAL3
Identifier: Q6P499
Protein name: NIPA-like protein 3